Mitochondrial complex inhibition leading to liver injury
Adverse outcome pathway 273, AOP-Wiki

Abstract:
This AOP focusses on the inhibition of any of the mitochondrial complexes (I,II,III,IV or V) which eventually leads to the initiation of liver injury. In short, inhibition (fully or partially) of mitochondrial complexes that form the OXPHOS will lead to perturbation of the OXPHOS itself. OXPHOS perturbation will manifest as lower or no production of ATP via the mitochondria. Besides OXPHOS perturbation, the inhibition of the complexes will also lead to accumulation of the unused electrons and therefore ROS formation. Both process combined will trigger mitochondrial injury. One the most important additions to the AOPwiki by us would be to improve the mitochondrial injury key event with more detail, more method descriptions and more evidence. Finally when a certain threshold is reached mitochondria cannot coop with the induced stress and will trigger the cell death pathways (apoptosis and necrosis depending on ATP availability). Evidently, the cell death will proceed to necrotic tissue and in the end to liver injury.

Events in order:
1. Molecular initiating event: Binding of inhibitor, NADH-ubiquinone oxidoreductase (complex I) [molecular level]
2. Molecular initiating event: Binding of inhibitor to mitochondrial complex III [molecular level]
3. Molecular initiating event: Binding of inhibitor to mitochondrial complex IV [molecular level]
4. Molecular initiating event: Binding of inhibitor to mitochondrial complex V [molecular level]
5. Molecular initiating event: Inhibition, Mitochondrial complex III [molecular level]
6. Molecular initiating event: Mitochondrial Complex IV inhibition [molecular level]
7. Molecular initiating event: Mitochondrial Complex V inhibition [molecular level]
8. Molecular initiating event: Inhibition, NADH-ubiquinone oxidoreductase  (complex I) [cellular level]
9. Key event: Mitochondrial Injury [cellular level]
10. Key event: Decreased, mitochondrial oxidative phosphorylation [cellular level]
11. Key event: Increase, Cell injury/death [cellular level]
12. Key event: Increase, Mitochondrial dysfunction [cellular level]
13. Key event: Increase, Reactive oxygen species [cellular level]
14. Key event: Proteostasis, impaired [cellular level]
15. Adverse outcome: Liver Injury [organ level]
16. Adverse outcome: Necrotic Tissue [tissue level]

Causal links:
- Binding of inhibitor, NADH-ubiquinone oxidoreductase (complex I) leads to Inhibition, NADH-ubiquinone oxidoreductase  (complex I) (adjacent)
- Binding of inhibitor to mitochondrial complex III leads to Inhibition, Mitochondrial complex III (adjacent)
- Binding of inhibitor to mitochondrial complex IV leads to Mitochondrial Complex IV inhibition (adjacent)
- Binding of inhibitor to mitochondrial complex V leads to Mitochondrial Complex V inhibition (adjacent)
- Inhibition, Mitochondrial complex III leads to Decreased, mitochondrial oxidative phosphorylation (adjacent, evidence high, quantitative understanding high)
- Mitochondrial Complex IV inhibition leads to Decreased, mitochondrial oxidative phosphorylation (adjacent, evidence high, quantitative understanding high)
- Mitochondrial Complex V inhibition leads to Decreased, mitochondrial oxidative phosphorylation (adjacent, evidence high, quantitative understanding high)
- Inhibition, NADH-ubiquinone oxidoreductase  (complex I) leads to Decreased, mitochondrial oxidative phosphorylation (adjacent)
- Decreased, mitochondrial oxidative phosphorylation leads to Increase, Mitochondrial dysfunction (adjacent)
- Increase, Cell injury/death leads to Necrotic Tissue (adjacent)
- Increase, Mitochondrial dysfunction leads to Increase, Reactive oxygen species (adjacent, evidence high, quantitative understanding high)
- Increase, Mitochondrial dysfunction leads to Proteostasis, impaired (adjacent)
- Necrotic Tissue leads to Liver Injury (adjacent, evidence high, quantitative understanding high)
- Proteostasis, impaired leads to Increase, Cell injury/death (adjacent)
- Increase, Reactive oxygen species leads to Increase, Mitochondrial dysfunction (adjacent, evidence high, quantitative understanding high)

Evidence for chemical initiation (Binding of inhibitor, NADH-ubiquinone oxidoreductase (complex I)):
Numerous hydrophobic, amphipathic compounds are known to inhibit the proton pumping NADH:ubiquinone oxidoreductase, also known as the ubiquinone reductase reaction of respiratory chain complex I (Fendel et al., 2008). However, the most studied examples of chemicals that inhibit CI are: rotenone and 1-methyl-4-phenyl-1,2,3,6-tetrahydropyridine (MPTP) (Desplats et al., 2012; Lin et al., 2012; Sava et al., 2007). Both, rotenone (pesticide) and MPP+ (the active metabolite of MPTP) are well known to reproduce the anatomical, neurochemical, behavioural and neuropathological features of PD-like syndrome (Betarbet et al., 200; Greenamyre et al., 2001). Indeed, an overwhelming evidence has accumulated in the existing literature suggesting such a link and therefore these two inhibitors of CI will be discussed in the context of all KE identified in this AOP.
1. Rotenone affinity to complex I binding sites.
Rotenone (a flavonoid, extracted from the several plants e.g. Derris scandens)is one of the most powerful, an irreversible inhibitor of CI, binding with high affinity to CI and is typically used to define the specific activity of this complex. Rotenone is extremely lipophilic, it crosses biological membrane easily and it gets into brain very rapidly. Rotenone inhibits 20 kDa subunit of complex I (PSST) labeling without effect on 36 kDa subunit of complex I (ND1) (Schuler and Casida, 2001). The interaction of rotenone with active ('pulsed') and thermally de-activated ('resting') membrane-bound Complex I as revealed by inhibition of NADH-ubiquinone- and ubiquinol-NAD+ reductase activities was studied. Ki = 1 x 10(-9) M, k(on) = 5 x 10(7) M-1 min-1 and k(off) = 0.02 min-1 (inhibitory effect of rotenone on NADH oxidation) and Ki = 2 x 10(-8) M (inhibition of reverse electron transfer) were determined for pulsed enzyme. The equilibrium between de-activated and active enzyme is reached (K approximately 100) after the slow strongly temperature-dependent de-activation process has completed. Rotenone partially prevents and reverses the enzyme de-activation. About two order of magnitude difference in affinity of rotenone to the active and de-activated forms of the enzyme was demonstrated (Grivennikova et al., 1997). Dose-dependent relative affinities of rotenone to the inhibitory site of CI is shown in Fig. 3B (for more detail Grivennikova et al., 1997).
Most of the studies suggest that hydrophobic inhibitors like rotenone or Piericidin A most likely disrupt the electron transfer between the terminal Fe-S cluster N2 and ubiquinone (Fig. 3A).
Fig. 3A. Rotenone structure and a schematic representation of its binding site (and other Rotenone-like compounds) to CI. IMS: inter-membrane space (based on Lummen, 1998)
Fig. 3B. Fig. 2. Relative affinities of rotenone to the inhibitory site(s) of Complex I. Panel (A): activated submitochondrial particles (SMP) (2.8 mg/ml, approx. 0.4 microM Complex I) were incubated in the standard reaction mixture for 20 min at 25oC and residual initial rate of NADH oxidation was measured. 100% correspond to the specific activity of 1.0 micromol/min per mg of protein. Panel (B): curve 1 (o), SMP (48 microg/ml, approx. 8 nM Complex I) were activated in the assay cuvette and pre-incubated with rotenone in the presence of gramicidin and 10 mM malonate for 20 min at 25oC and the residual NADH oxidase activity was then measured; black circle: the same as (o), except that pre-incubation with rotenone was made in the presence of 10 mM succinate (no gramicidin and malonate), 10 mM malonate and gramicidin were added simultaneously with 100 microM NADH to measure the residual activity. Curve 2, presents the reverse electron transfer activity and curve 3, de-activated SMP were preincubated with rotenone as described for curve 1(o) (for further details see Grivennikova et al., 1997). Panel (C): The same as Panel B, curve 3, except for enzyme concentration was 0.5 mg/ml and rotenone concentration range which was increased to show interaction of the inhibitor with de-activated enzyme. The activity was measured after 200-fold dilution into the assay mixture. All the continues lines corresponds to the theoretical titration curves for the reversible single site inhibition with Ki values of 1 nM, 20 nM and 80 nM for the curves 1, 2 and 3, respectively (for further details see Grivennikova et al., 1997).
2. MPTP affinity to complex I binding sites. MPTP is not directly binding to CI and it is therefore non-toxic to DA neurons. MPTP exerts its toxicity after it is metabolized by mono-amino-oxidase, type B (MAO B), in astrocytes to 1-methyl-4-phenylpyridinium (MPP+). This metabolite binds to CI, and is toxic. MPP+ is a good substrate for dopamine transporters (DAT), expressed selectively by DA neurons (Greenamyre et al (2001). Due to both a positive charge and an amphoteric character, MPP+ specifically accumulates in mitochondria, where despite a lower affinity to the binding site of complex I than rotenone, it reaches high enough intra-mitochondrial concentrations to inhibit CI activity (Ramsay et al., 1991). The binding affinity of MPP+ is low (mM range), and it can be totally reversed by washing out. Competitive binding experiments with rotenone and MPP+ suggest that the two compounds bind to the same site of the CI (Ramasay et al., 1991). Schuler and Casida (2001) reported that MPP+ inhibits PSST and elevates ND1 labelling subunits of the mitochondrial complex I.
3. General characteristics of other complex I inhibitors. There is a variety of CI inhibitors, both naturally occurring besides rotenone such as Piericidin A (from Streptomyces mobaraensis), acetogenins (from various Annonaceae species) as well as their derivatives, and synthetically manufactured compounds like pyridaben and various piperazin derivatives (Ichimaru et al. 2008). They have been used to probe the catalytic activity of complex I especially in order to clarify its ubiquinone binding site and indeed, most of these compounds inhibit the electron transfer step from the Fe-S clusters to ubiquinone (Friedrich et al. 1994). Therefore, classification of CI inhibitors is based on their types of action. Type A inhibitors, like piericidin A, 2-decyl-4-quinazolinyl amine (DQA), annonin VI and rolliniastatin-1 and -2, are considered to be antagonists of the ubiquinone substrate. For piericidin A, it has been shown that it inhibits NADH:Q2 activity in a partially competitive manner. Contrary to type A, type B inhibitors, like the commonly used rotenone, have hydrogen-bonding acceptors only in the cyclic head of the molecule and are non-competitive towards UQ (ubiquinone), but are believed to displace the semiquinone intermediate during the catalysis (Fig. 2). Finally, inhibitors classified as type C, like stigmatellin and capsaicin, form a third group of hydrophobic CI inhibitors that are believed to act as antagonists of reduced ubiquinone (Degli Esposti 1998, Friedrich et al. 1994, Haefeli 2012) (Fig. 2). Competition studies with representatives of all three different types of inhibitors revealed that type A and B and type B and C, but not type A and C, compete with each other for binding. This led to a suggestion that all CI inhibitors acting at the ubiquinone binding pocket share a common binding domain with partially overlapping sites (Okun et al. 1999).
Some inhibitors bind to the outside of the ubiquinone reduction site and do not fit the preceding classification. Examples of such compounds are ADP-ribose, which competes for substrate binding at the NADH site (Zharova and Vinogradov, 1997), and diphenyleneiodonium (DPI) that covalently binds to reduced flavin mononucleotide (FMN) in the hydrophilic part of the enzyme blocking the electron transfer to the Fe-S clusters (Majander et al., 1994). There are also new, commercially available insecticides/acaricides with potential to inhibit mitochondrial respiration such as benzimidazole, bullatacin, 6-chlorobenzothiadiazole, cyhalothrin, Fenazaquin Fenpyroximate, Hoe 110779, Pyridaben, Pyrimidifen, Sandoz 547A, Tebufenpyrad and Thiangazole (Greenamyre et al., 2001). It is clear that they are capable of inhibiting the mammalian CI of mitochondrial respiratory chain, by binding to and blocking ubiquinone-dependent NADH oxidation with high efficacy (Lummen, 1998).